EC 3.2.1.170: mannosylglycerate hydrolase (BRENDA)
Reaction: 2-O-(6-phospho-alpha-D-mannosyl)-D-glycerate + H2O = D-mannose 6-phosphate + D-glycerate
Class: Hydrolases > Glycosylases > Glycosidases, i.e. enzymes that hydrolyse O- and S-glycosyl compounds
Synonyms: alpha-mannosidase, MG-P hydrolase, mngB, ybgG
MetaCyc pathways: 2-O-alpha-mannosyl-D-glycerate degradation

Protein in Thermus thermophilus: TTHA0978 (Q5SJN0) [Miyazaki 2015]
Substrates and products in Thermus thermophilus: conformational changes may be induced by ligand binding and serve to form finger-like structures for holding substrates, substrate recognition mechanism for GH63 mannosylglycerate hydrolase, overview [Miyazaki 2015]
Function in Thermus thermophilus: evolution (the enzyme belongs to the glycosyl hydrolase family 63, GH 63) [Miyazaki 2015]
Subunits in Thermus thermophilus: homotrimer (3 * 48800, about, sequence calculation) [Miyazaki 2015]; enzyme Tt8MGH consists of a single (alpha/alpha)6-barrel catalytic domain with two additional helices and two long loops which form a homotrimer, structure comparisons, overview. The conformations of three flexible loops are largely different from each other. The trimer is clover leaf-shaped [Miyazaki 2015]
Molecular weight in Thermus thermophilus: 125400 Da (recombinant enzyme, gel filtration) [Miyazaki 2015]
Crystal structure in Thermus thermophilus: purified enzyme free or in complexes with glucose or glycerate, hanging drop vapor diffusion method, mixing of 0.001 ml of 10 mg/ml protein in 10 mM Tris-HCl, pH 7.5, with 0.001 ml of reservoir solution containing 20-35% v/v 2-methyl-2,4-pentanediol and 100 mM Tris-HCl, pH 5.5-6.5, for co-crystallization with glucose or glycerate, the protein solution is mixed with 10 mM ligand solution, and stored at 4°C overnight. The Tt8MGH-Glc complex crystals are grown with the same method except that 100 mM sodium citrate buffer, pH 4.8-6.0, is used instead of Tris-HCl buffer in the reservoir solution, 20°C, X-ray diffraction structure determination and analysis at 1.77-2.10 A resolution, molecular replacement method using PDB 2Z07 as a search model, modelling [Miyazaki 2015]
Cloning in Thermus thermophilus: gene Tt8MGH, recombinant expression in Escherichia coli strain BL21 (DE3) [Miyazaki 2015]
Purification in Thermus thermophilus: recombinant enzyme from Escherichia coli strain BL21 (DE3) by heat treatment at 70°C for 10 min, followed by hydrophobic interaction and anion exchange chromatography, to homogeneity [Miyazaki 2015]
Names used in Thermus thermophilus: GH63 mannosylglycerate hydrolase [Miyazaki 2015]; Tt8MGH [Miyazaki 2015]

Protein in Escherichia coli: studied in [Sampaio 2004]
Substrates and products in Escherichia coli: 2-O-(6-phospho-alpha-D-mannosyl)-D-glycerate + H2O -> D-mannose 6-phosphate + D-glycerate [Sampaio 2004]
Expression in Escherichia coli: up-regulated (deletion of mngR results in the up-regulation of mngB) [Sampaio 2004]
Names used in Escherichia coli: alpha-mannosidase [Sampaio 2004]; MG-P hydrolase [Sampaio 2004]; mngB [Sampaio 2004]; ybgG [Sampaio 2004]; ybgG (former gene name) [Sampaio 2004]

Protein in Escherichia coli LYJ1: studied in [Sampaio 2004]
Substrates and products in Escherichia coli LYJ1: 2-O-(6-phospho-alpha-D-mannosyl)-D-glycerate + H2O -> D-mannose 6-phosphate + D-glycerate [Sampaio 2004]

Protein in Thermus thermophilus ATCC 27634 / Thermus thermophilus DSM 579: TTHA0978 (Q5SJN0) [Miyazaki 2015]
Substrates and products in Thermus thermophilus ATCC 27634 / Thermus thermophilus DSM 579: conformational changes may be induced by ligand binding and serve to form finger-like structures for holding substrates, substrate recognition mechanism for GH63 mannosylglycerate hydrolase, overview [Miyazaki 2015]

Protein in no activity in Escherichia coli / no activity in Escherichia coli LYJ2: studied in [Sampaio 2004]

References:
[Sampaio 2004] Sampaio, M.; Chevance, F.; Dippel, R.; Eppler, T.; Schlegel, A.; Boos, W.; Lu, Y.; Rock, C. Phosphotransferase-mediated transport of the osmolyte 2-O-alpha-mannosyl-D-glycerate in Escherichia coli occurs by the product of the mngA (hrsA) gene and is regulated by the mngR (farR) gene product acting as repressor (2004), J. Biol. Chem., 279, 5537-5548.
[Miyazaki 2015] Miyazaki, T.; Ichikawa, M.; Iino, H.; Nishikawa, A.; Tonozuka, T. Crystal structure and substrate-binding mode of GH63 mannosylglycerate hydrolase from Thermus thermophilus HB8 (2015), J. Struct. Biol., 190, 21-30 .